Compound: 2-Methyl-6-oxohepta-2,4-dienal
KEGG compound C11480

Properties:
- Formula: C8H10O2
- Exact mass: 138.0681
- Mol weight: 138.1638

Cross-references:
- PubChem: 13650
- ChEBI: 1283
- NIKKAJI: J1.742.913B
